Riboflavin biosynthesis in Nitrosomonas eutropha (strain DSM 101675 / C91 / Nm57)

Class: Cofactor biosynthesis

Sub-pathway: riboflavin from 2-hydroxy-3-oxobutyl phosphate and 5-amino-6-(D-ribitylamino)uracil
Step 1 of 2: 6,7-dimethyl-8-ribityllumazine synthase, gene ribH (Neut_2517), UniProt Q0AD61, EC 2.5.1.78
  (2S)-2-hydroxy-3-oxobutyl phosphate + 5-amino-6-(D-ribitylamino)uracil = 6,7-dimethyl-8-(1-D-ribityl)lumazine + phosphate + 2 H2O + H(+) [RHEA:26152]
  Evidence for the pathway: by sequence model
